Text mining of the figure suggests these Homo sapiens genes: IRS1, GAB2, GC

Caption: Model of the signaling pathway by which FSH promotes AKT activation in GCs. FSH binding to and activation of the FSH GPCR leads to activation of the stimulatory G protein (Gs), activation of adenylyl cyclase (AC), generation of cAMP, and activation of the type I PKA holoenzyme (RI2C2). PKA directly (unbroken line) or indirectly (broken line) promotes dephosphorylation (slash-P) of GAB2(Tyr452) and phosphorylation (P) of GAB2(Ser159) and IRS-1(Tyr989). Phosphorylation of IRS-1 on Tyr989 provides the binding site for the p85 R-subunit of PI3K to allosterically activate the p110 catalytic subunit, resulting in phosphorylation-dependent activation of AKT(Thr308)(Ser473) that promotes GC proliferation and differentiation.
Paper: PKA and GAB2 play central roles in the FSH signaling pathway to PI3K and AKT in ovarian granulosa cells. Mary E. Hunzicker-Dunn, et al. Proc Natl Acad Sci U S A. 2012 Oct 30;109(44):E2979-E2988. PMC3497822, F7
Pathway figure: The signaling pathway by which FSH promotes AKT activation in GCs
